Class: enzyme

Ligands:
CID16197121 (inhibitor, inhibition, selective; pIC50 6.7; human; Activity reported as AU50)
compound 3 [PMID: 17942791] (inhibitor, inhibition; pIC50 5.1; human; PMID 17942791)

Target: Ras converting CAAX endopeptidase 1
Family: M79: Prenyl protease 2
Genes: human RCE1; mouse Rce1; rat Rce1